(2E,14Z,17Z,20Z,23Z,26Z,29Z)-dotriacontaheptaenoyl-CoA (cpd40755) in ModelSEED biochemistry

formula C53H80N7O17P3S, charge -4; SMILES CC/C=C\C/C=C\C/C=C\C/C=C\C/C=C\C/C=C\CCCCCCCCCC/C=C/C(=O)SCCNC(=O)CCNC(=O)[C@H](O)C(C)(C)COP(=O)([O-])OP(=O)([O-])OC[C@H]1O[C@@H](n2cnc3c(N)ncnc32)[C@H](O)[C@@H]1OP(=O)([O-])[O-]; InChIKey KAFBLEUUSSNJSY-QLMIOEOTSA-J

Synonyms: (2E,14Z,17Z,20Z,23Z,26Z,29Z)-dotriacontaheptaenoyl-coenzyme A(4-); 2trans,14cis,17cis,20cis,23cis,26cis,29cis-dotriacontaheptaenoyl-CoA(4-); 3'-phosphonatoadenosine 5'-{3-[(3R)-4-({3-[(2-{[(2E,14Z,17Z,20Z,23Z,26Z,29Z)-dotriaconta-2,14,17,20,23,26,29-heptaenoyl]sulfanyl}ethyl)amino]-3-oxopropyl}amino)-3-hydroxy-2,2-dimethyl-4-oxobutyl] diphosphate}

ChEBI 76504

Formed in:
- (3R)-hydroxy-(14Z,17Z,20Z,23Z,26Z,29Z)-dotriacontahexaenoyl-CoA <=> H2O + (2E,14Z,17Z,20Z,23Z,26Z,29Z)-dotriacontaheptaenoyl-CoA (rxn51024)
Consumed in:
- NADPH + H+ + (2E,14Z,17Z,20Z,23Z,26Z,29Z)-dotriacontaheptaenoyl-CoA => NADP + (14Z,17Z,20Z,23Z,26Z,29Z)-dotriacontahexaenoyl-CoA (rxn51025)